CALR4P (Homo sapiens): relations recorded in Comparative Toxicogenomics Database

CALR4P is affected by S-(1,2-dichlorovinyl)-L-cysteine [PMID 35811015]; lipopolysaccharide [PMID 35811015].